SMYD5 (SMYD family member 5)
Signalling relations curated in SPIKE. Organism: Homo sapiens.

Upstream: RARA regulates (effect not stated) SMYD5 by transcription regulation [Laperriere 2007, PMID 17239240]